Pathway figure: Disentangling juxtacrine from paracrine signalling in dynamic tissue
Paper: Disentangling juxtacrine from paracrine signalling in dynamic tissue. Hiroshi Momiji, et al. PLoS Comput Biol. 2019 Jun;15(6):e1007030. PMC6592563, F7

Caption: The elementary pathway between on, off, and primed is described by a Markov process with an exponential holding time with parameters Ri = 1/ti. The core of this model is the three cyclic gene states, on, off and primed. The pathways accompanied by R0, R1 and R2 represent the transitions from on to off, from off to primed, and from primed to on, respectively. Conditional on the state we assume that gene expression follows a Markov jump process with birth rates, βH for on and βL for off and primed states, and degradation rate μ for mRNA molecules (same for all three states). The values of the rate parameters are found in Materials and Methods. Spatial coupling is implemented by assuming that the rates R1 and R2 are a function of the number of on genes in the connected cells (see Eqs ( and ) in ).
